Reaction: H2O + 2'-Deoxyinosine 3',5'-bisphosphate <-> Phosphate + dIMP (SABIO-RK)
MetaNetX Reaction: MNXR172189

Chromobacterium violaceum: 3',5'-nucleoside bisphosphate phosphatase (EC 3.1.3.97), CV_1693 (Q7NXD4). Source: Prospecting for unannotated enzymes: discovery of a 3',5'-nucleotide bisphosphate phosphatase within the amidohydrolase superfamily (PMID 24401123).
  - H2O + 2'-Deoxyinosine 3',5'-bisphosphate => Phosphate + dIMP; pH 7.5, 30 °C; kcat 4.3 ± 0.2 s^-1, kcat/Km(2'-Deoxyinosine 3',5'-bisphosphate) 1.9e+05 ± 3e+04 M^-1 s^-1, Km(2'-Deoxyinosine 3',5'-bisphosphate) 2.2e-05 ± 3e-06 M